Type: protein
Organism: Homo sapiens

Curated causal relations that act on it:
1. (1R,4S,5S,6S)-4-amino-2,2-dioxo-2$l^{6}-thiabicyclo[3.1.0]hexane-4,6-dicarboxylic acid (chemical) up-regulates [this protein] by chemical activation.
  Evidence (Other; Homo sapiens; Selleck)
2. glutamic acid (small molecule) up-regulates the activity of [this protein] by chemical activation.
  Evidence (PMID 25042998; Homo sapiens): Metabotropic glutamate receptors are class C G-protein-coupled receptors which respond to the neurotransmitter glutamate

Regulated entity: GRM3
Identifier: Q14832
Protein name: Metabotropic glutamate receptor 3